# Neuralgia, Vidian
Organism: Homo sapiens
Source: DisGeNet, disease

Members (15):
1. AGER, CACNA2D1, CXCR4, CYP17A1, GAL, GFRA1, GRM5, HMGB1, HTR2C, NTRK1, OPRM1, SCN10A, SCN9A, TAC1, TNF